Type: small molecule
Organism: Homo sapiens

Targets:
1. [this small molecule] up-regulates the quantity of FADH2 (small molecule) as its precursor. PMID 33450351

Regulator: FAD
Identifier: CHEBI:16238